Automatic matches of the figure's words to Homo sapiens gene names (unchecked): MAGI2-AS3, PDGFRB, TGFA, WNT5B

Caption: (A). CeRNA network combined with miRNA, lncRNA, and mRNA of primed, naive and EPS cells. (B). CeRNAs were subjected to the prediction of naive-primed related signaling pathways.
Paper: A lncRNA-miRNA-mRNA network for human primed, naive and extended pluripotent stem cells. Zhenglai Ma, et al. PLoS One. 2020;15(6):e0234628. PMC7297305, F4
Pathway figure: LncRNA-miRNA-mRNA network for human primed, naive and extended pluripotent stem cells
